MNXR161478: Phospholipid: diacylglycerol acyltransferase (16:1(9Z)/16:0/20:5(5Z,8Z,11Z,14Z,17Z))

Reaction: 1,2-Diacyl-sn-glycerol(16:1(9Z)/16:0) + Phosphatidylethanolamine(18:0/20:5(5Z,8Z,11Z,14Z,17Z)) = Triacylglycerol (16:1(9Z)/16:0/20:5(5Z,8Z,11Z,14Z,17Z)) + 1-octadecanoyl-sn-glycero-3-phosphoethanolamine
Not balanced or not checked.
Compounds:
- 1,2-Diacyl-sn-glycerol(16:1(9Z)/16:0) (MNXM1091520; biggM:12dgr1619Z160)
- Phosphatidylethanolamine(18:0/20:5(5Z,8Z,11Z,14Z,17Z)) (MNXM1093873; biggM:pe180205n3)
- Triacylglycerol (16:1(9Z)/16:0/20:5(5Z,8Z,11Z,14Z,17Z)) (MNXM1094193; biggM:tag1619Z160205n3)
- 1-octadecanoyl-sn-glycero-3-phosphoethanolamine (MNXM722840; chebi:75036), C23H48NO7P, charge 0, SMILES CCCCCCCCCCCCCCCCCC(=O)OC[C@@H](O)COP(=O)([O-])OCC[NH3+]

The same reaction in each source database:
- BiGG PLDAGAT_HDE_PALM_EPA_PE_12_c (Phospholipid: diacylglycerol acyltransferase (16:1(9Z)/16:0/20:5(5Z,8Z,11Z,14Z,17Z))): 1-Acyl-sn-glycero-3-phosphoethanolamine (n-C18:0) + Triacylglycerol (16:1(9Z)/16:0/20:5(5Z,8Z,11Z,14Z,17Z)) = 1,2-Diacyl-sn-glycerol(16:1(9Z)/16:0) + Phosphatidylethanolamine(18:0/20:5(5Z,8Z,11Z,14Z,17Z))
